IscR regulon
Psychrobacter arcticum 273-4, RegPrecise 3

Biological process: Iron-sulfur cluster biogenesis
Effector: Iron-sulfur cluster redox state
Regulator family: Rrf2
Regulator locus tag: Psyc_1476
Regulog: IscR - Moraxellaceae
Regulator type: Transcription factor
Regulation mode: activator (repressor)
Size: 7 genes in 1 operons
Method: comparative genomics reconstruction; positions are relative to the first gene's start codon

Regulated operons:
- iscR-iscS-nifU-iscA-hscB-hscA-fdx. Site: AATCTTGACTAAATTACTCGGGATT at -219 (score 7.9). Genes: iscR (Psyc_1476): Iron-sulfur cluster regulator IscR; iscS (Psyc_1477): Cysteine desulfurase (EC 2.8.1.7), IscS subfamily; nifU (Psyc_1478): Iron-sulfur cluster assembly scaffold protein IscU; iscA (Psyc_1479): Iron binding protein IscA for iron-sulfur cluster assembly; hscB (Psyc_1480): Chaperone protein HscB; hscA (Psyc_1481): Chaperone protein HscA; fdx (Psyc_1482): ferredoxin, 2Fe-2S type, ISC system.
